MNXR206315: reaction in the MetaNetX namespace

Reaction: H(+) (MNXM1) [side 1] + ADP (MNXM40333) [side 1] + 1,2-distearoylphosphatidylethanolamine (MNXM733922) [side 1] + phosphate (MNXM9) [side 1] = ATP (MNXM3) [side 1] + 1,2-distearoylphosphatidylethanolamine (MNXM733922) [side 2] + H2O (WATER) [side 1]
Mass and charge balanced. Transport between compartments.

The same reaction in each source database:
- VMH PEFLIP: Water [cytosol] + ATP [cytosol] + phosphatidylethanolamine [extracellular] => h [cytosol] + ADP [cytosol] + hydrogenphosphate [cytosol] + phosphatidylethanolamine [cytosol]
